Pentose phosphate pathway in Acidothermus cellulolyticus (strain ATCC 43068 / DSM 8971 / 11B)

Class: Carbohydrate degradation

Sub-pathway: D-glyceraldehyde 3-phosphate and beta-D-fructose 6-phosphate from D-ribose 5-phosphate and D-xylulose 5-phosphate (non-oxidative stage)
Step 2 of 3: Transaldolase, gene tal (Acel_1126), UniProt A0LTY8, EC 2.2.1.2
  D-sedoheptulose 7-phosphate + D-glyceraldehyde 3-phosphate = D-erythrose 4-phosphate + beta-D-fructose 6-phosphate [RHEA:17053]
  Location: Cytoplasm
  Function: Transaldolase involved in the non-oxidative phase in the pentose phosphate pathway. Catalyzes the reversible conversion of sedoheptulose-7-phosphate and D-glyceraldehyde 3-phosphate into erythrose-4-phosphate and beta-D-fructose 6-phosphate. Transaldolase is important for the balance of metabolites in the pentose-phosphate pathway.
  Evidence for the pathway: by sequence model
